A compound

Properties
  Formula: C16H14O7
  Exact mass: 318.0740
  Mol weight: 318.28

Reactions
  this compound + H2O <=> 2 Orsellinate (R00054, EC 3.1.1.40)

Classification
  Lipids > PK  Polyketides > PK13 Aromatic polyketides > PK1308 Depsides and depsidones

The compound described above: Lecanoric acid
KEGG compound C02868
Also called: Orsellinate depside

Cross-references
  CAS: 480-56-8
  PubChem: 5804
  ChEBI: 15871
  LIPIDMAPS: LMPK13080001
  KNApSAcK: C00017999
  NIKKAJI: J13.181D
